Drug: Trastuzumab (USAN/INN)
KEGG drug D03257
Also called: Trastuzumab (genetical recombination) (JAN); Trastuzumab (genetical recombination) [Trastuzumab biosimilar 1] (JAN); Trastuzumab (genetical recombination) [Trastuzumab biosimilar 2] (JAN); Trastuzumab (genetical recombination) [Trastuzumab biosimilar 3] (JAN); Trastuzumab-pkrb; Trastuzumab-anns; Trastuzumab-dkst; Trastuzumab-dttb; Trastuzumab-qyyp; Trastuzumab-anns; Herceptin (TN); Herzuma (TN); Kanjinti (TN); Ogivri (TN); Ontruzant (TN)

Properties:
- Type: Peptide Monoclonal antibody
- Sequence: (Heavy chain) EVQLVESGGG LVQPGGSLRL SCAASGFNIK DTYIHWVRQA PGKGLEWVAR IYPTNGYTRY ADSVKGRFTI SADTSKNTAY LQMNSLRAED TAVYYCSRWG GDGFYAMDYW GQGTLVTVSS ASTKGPSVFP LAPSSKSTSG GTAALGCLVK DYFPEPVTVS WNSGALTSGV HTFPAVLQSS GLYSLSSVVT VPSSSLGTQT YICNVNHKPS NTKVDKKVEP KSCDKTHTCP PCPAPELLGG PSVFLFPPKP KDTLMISRTP EVTCVVVDVS HEDPEVKFNW YVDGVEVHNA KTKPREEQYN STYRVVSVLT VLHQDWLNGK EYKCKVSNKA LPAPIEKTIS KAKGQPREPQ VYTLPPSREE MTKNQVSLTC LVKGFYPSDI AVEWESNGQP ENNYKTTPPV LDSDGSFFLY SKLTVDKSRW QQGNVFSCSV MHEALHNHYT QKSLSLSPG (Light chain) DIQMTQSPSS LSASVGDRVT ITCRASQDVN TAVAWYQQKP GKAPKLLIYS ASFLYSGVPS RFSGSRSGTD FTLTISSLQP EDFATYYCQQ HYTTPPTFGQ GTKVEIKRTV AAPSVFIFPP SDEQLKSGTA SVVCLLNNFY PREAKVQWKV DNALQSGNSQ ESVTEQDSKD STYSLSSTLT LSKADYEKHK VYACEVTHQG LSSPVTKSFN RGEC (Disulfide bridge: H22-H96, H147-H203, H264-H324, H370-H428, H229-H'229, H232-H'232, L23-L88, L134-L194, H223-L214)

Efficacy:
- Antineoplastic, Receptor tyrosine kinase inhibitor, Anti-HER2 antibody

Diseases:
- Breast cancer (HER2 overexpressing)
- Breast cancer (ER/ PR negative)
- Gastric cancer (HER2 overexpressing)

Targets:
- ERBB2* (HER2, CD340) [HSA_VAR:2064v1]

Pathways of the targets:
- ErbB signaling pathway (hsa04012)
- Pathways in cancer (hsa05200)
- Breast cancer (hsa05224)
- Gastric cancer (hsa05226)

Networks:
- Breast cancer (nt06270)

Class:
- Antineoplastic
- DG01918  Tyrosine kinase inhibitor
- DG01917  Receptor tyrosine kinase inhibitor
- DG03158  HER2 inhibitor

Classification:
- Anatomical Therapeutic Chemical (ATC) classification > L ANTINEOPLASTIC AND IMMUNOMODULATING AGENTS > L01 ANTINEOPLASTIC AGENTS > L01F MONOCLONAL ANTIBODIES AND ANTIBODY DRUG CONJUGATES > L01FD HER2 (Human Epidermal Growth Factor Receptor 2) inhibitors > L01FD01 Trastuzumab
- USP drug classification > Antineoplastics > Monoclonal Antibody/Antibody-Drug Conjugate > Anti-HER2 Antibodies > Trastuzumab
- Therapeutic category of drugs in Japan > 4  Agents affecting cellular function > 42  Antineoplastics > 429  Miscellaneous > 4291  Other Antitumors
- Drug groups > Antineoplastic > DG01918  Tyrosine kinase inhibitor > DG01917  Receptor tyrosine kinase inhibitor > DG03158  HER2 inhibitor
- Drug classes > Antineoplastic > DG03158  HER2 inhibitor
- Target-based classification of drugs > Protein kinases > Receptor tyrosine kinases (RTK) > EGFR family > ERBB2* (HER2, CD340) [HSA_VAR:2064v1]
- New drug approvals in Europe [br08329.html] > European public assessment reports (EPAR) authorised medicine
- New drug approvals in Japan [br08318.html] > Drugs with new active ingredients
- Pharmacogenomic biomarkers [br08341.html] > Somatic variations in targeted cancer therapies

Comment:
- Therapeutic category: 4291
- ATC code: L01FD01
- Product: D03257<JP/US>
- Product (mixture): D11560<US> D11934<JP/US>

Cross-references:
- CAS: 180288-69-1
- PubChem: 17397410
- NIKKAJI: J2.044.149F
